EC 3.6.1.42: guanosine-diphosphatase (BRENDA)
Reaction: GDP + H2O = GMP + phosphate
Class: guanosine-diphosphatase
KEGG pathways: Biosynthesis of secondary metabolites; Purine metabolism; Pyrimidine metabolism
MetaCyc pathways: UTP and CTP dephosphorylation I

Protein:
- Saccharomyces cerevisiae, Schizosaccharomyces pombe, Candida albicans, Candida parapsilosis, Pichia kudriavzevii, [Candida] glabrata [Yanagisawa 1990, Abeijon 1989, Delgado-Carmona 2015]
- Syrian hamster, normal and transforming PCPH proteins: PCPH, PCPH proto-oncogene and mt-PCPH, PCPH oncogene having guanosine diphosphatase activity; Mesocricetus auratus [Recio 2000]
- calf; Bos taurus [Raychaudhuri 1985]
- ecotype Wassilewskija; Arabidopsis thaliana [Massalski 2015]
- normal and transforming PCPH proteins: PCPH, PCPH proto-oncogene and mt-PCPH, PCPH oncogene having guanosine diphosphatase activity; Homo sapiens, Mus musculus [Recio 2000]
- several strains, gene gdp1+; Schizosaccharomyces pombe [Sanchez 2003]
- strains G2-25, wild-type and null-mutants for GDA-1; Saccharomyces cerevisiae [Berninsone 1995]
- wild-type and mutants; Saccharomyces cerevisiae [Vowels 1998]
- wild-type and null mutant for guanosine diphosphatase; Saccharomyces cerevisiae [Abeijon 1993]
- GDA1 (Q8TGH6) (gene gda1); Candida albicans [Herrero 2002]
- GDA1 (Q9HEM6) (enzyme KlGdap1); Kluyveromyces lactis [Lopez-Avalos 2001]
- NUDT3 (O95989); Homo sapiens [Wu 2014]

Reaction and mechanism:
- GDP + H2O = GMP + phosphate (also acts on UDP); Schizosaccharomyces pombe [Sanchez 2003]
- GDP + H2O = GMP + phosphate (also acts on UDP but not on other nucleoside diphosphates and triphosphates); Kluyveromyces lactis [Lopez-Avalos 2001]
- GDP + H2O = GMP + phosphate (stoichiometry of reaction); Bos taurus [Raychaudhuri 1985]

Natural substrates and products:
- GDPase has an important role in glycosylation reactions in Golgi lumen; Saccharomyces cerevisiae [Berninsone 1995, Vowels 1998, Abeijon 1993]
- GDPase is required to complete O-glycosylation of proteins; Saccharomyces cerevisiae [Abeijon 1993]
- GDPase not essential for cell viability and growth; Saccharomyces cerevisiae [Abeijon 1993]
- GDPase plays a role in O- and N-mannosylation of proteins such as chitinase and carboxypeptidase Y and glycosylation of external invertase and of mannosylation of inositolphosphorylceramides and in synthesis of cell wall; Saccharomyces cerevisiae [Abeijon 1993]
- GDPase plays an important role in mannosylation of proteins and lipids by regulating the amount of GDP-mannose available in Golgi lumen; Saccharomyces cerevisiae [Berninsone 1995, Vowels 1998, Abeijon 1993]
- guanosine diphosphatase is required for protein and sphingolipid glycosylation in the Golgi lumen; Saccharomyces cerevisiae [Abeijon 1993]
- necessary for Golgi-specific glycosylation reactions; Saccharomyces cerevisiae [Vowels 1998]
- physiological function, GMP and UMP are required as antiporters for guanosine and uridine nucleotide sugar transport into the Golgi lumen, involved in O-glycosylation; Kluyveromyces lactis [Lopez-Avalos 2001]
- physiological function, role in O- and N-glycosylation, and cell and hyphae morphogenesis, affects the cell surface charge and phosphate content, enzyme is not required for the adhesion of Candida albicans to epithelial cells, overview; Candida albicans [Herrero 2002]
- role in mannosylation; Saccharomyces cerevisiae [Vowels 1998, Yanagisawa 1990, Abeijon 1993]
- GDP + H2O -> 5'-GMP + phosphate; Saccharomyces cerevisiae [Berninsone 1995]
- GDP + H2O -> 5'-GMP + phosphate (GDP is a reaction product following outer-chain mannosylation of luminal proteins and inhibitor of mannosyltransferases. It is hypothesized that GMP then returns to the cytosol. GDPase presumably serves as an essential function in processing of yeast glycoproteins); Saccharomyces cerevisiae [Yanagisawa 1990]
- GDP + H2O -> 5'-GMP + phosphate (GDP is known to be an inhibitor of mannosylation reactions in the Golgi lumen, removal of GDP by conversion to GMP, the latter not being an inhibitor of these reactions, would allow mannosylation to proceed); Saccharomyces cerevisiae [Yanagisawa 1990]
- GDP + H2O -> 5'-GMP + phosphate (GDPase plays a role in O- and N-mannosylation of proteins such as chitinase and carboxypeptidase Y and glycosylation of external invertase and of mannosylation of inositolphosphorylceramides); Saccharomyces cerevisiae [Abeijon 1993]
- GDP + H2O -> 5'-GMP + phosphate (GTP is an important steric effector in many biological systems, GDP a potent inhibitor: GDPase activity could be involved in preventing potential inhibitory levels of GDP from accumulating); Bos taurus [Raychaudhuri 1985]
- GDP + H2O -> 5'-GMP + phosphate (cleaves GDP that originates from GDP-mannose after mannosylation of glycoproteins in Golgi complex); Saccharomyces cerevisiae [Vowels 1998]
- GDP + H2O -> 5'-GMP + phosphate (guanosine diphosphatase is required for protein and sphingolipid glycosylation in the Golgi lumen); Saccharomyces cerevisiae [Abeijon 1993]
- GDP + H2O -> 5'-GMP + phosphate (possible biological function in maintaining the cellular pool of GTP-GDP); Bos taurus [Raychaudhuri 1985]
- GDP + H2O -> GMP + phosphate; Pichia kudriavzevii, Candida albicans, Candida parapsilosis, [Candida] glabrata, Arabidopsis thaliana [Delgado-Carmona 2015, Massalski 2015]
- GDP + H2O -> GMP + phosphate (GDP hydrolysis occurs in the Golgi lumen to give GMP, which is required as antiporter for GDP-mannose transport into the Golgi lumen); Candida albicans [Herrero 2002]
- GDP + H2O -> GMP + phosphate (the enzyme has a main role in protein glycosylation, enzyme deficiency leads to N-glycosylation defects of invertase); Schizosaccharomyces pombe [Sanchez 2003]
- GDP + H2O -> GMP + phosphate (the enzyme's GDPase activity plays a role in guanosine nucleotide sugar transport into Golgi vesicles); Kluyveromyces lactis [Lopez-Avalos 2001]
- UDP + H2O -> UMP + phosphate (the enzyme's UDPase activity plays a role in uridine nucleotide sugar transport into Golgi vesicles); Kluyveromyces lactis [Lopez-Avalos 2001]

Substrates and products:
- ADP: not a substrate; Saccharomyces cerevisiae [Abeijon 1993]
- ATP, ADP, CTP, CDP, GTP, ITO, TTP, UTP and TDP are no substrates; Arabidopsis thaliana [Massalski 2015]
- CDP: not a substrate; Saccharomyces cerevisiae [Abeijon 1989]
- bifunctional enzyme showing GDPase and uridine diphosphatase activities in vitro; Schizosaccharomyces pombe [Sanchez 2003]
- hydrolyzes free GDP, unable to hydrolyze GDP bound to eIF-2, eukaryotic initiation factor 2, and unable to catalyze the exchange of bound GDP with GTP even in the presence of relatively high molar excess of GTP and Met-tRNA; Bos taurus [Raychaudhuri 1985]
- less than 2% of maximum activity with other nucleoside di-, mono-, and triphosphates; Saccharomyces cerevisiae, Schizosaccharomyces pombe [Yanagisawa 1990]
- no activity with other nucleoside phosphates; Kluyveromyces lactis [Lopez-Avalos 2001]
- no or only very poor activity with other nucleotide substrates than GDP and UDP; Saccharomyces cerevisiae [Abeijon 1989]
- only GDP and UDP are hydrolyzed, no activity with other nucleoside diphosphates and triphosphates, no activity with CDP, ADP, GTP, ATP; Bos taurus [Raychaudhuri 1985]
- substrate specificity; Bos taurus, Saccharomyces cerevisiae, Schizosaccharomyces pombe [Raychaudhuri 1985, Yanagisawa 1990, Abeijon 1989]
- ADP + H2O -> AMP + phosphate; Candida albicans [Herrero 2002]
- ADP + H2O -> AMP + phosphate (low activity); Schizosaccharomyces pombe [Sanchez 2003]
- ATP + H2O -> ADP + phosphate (low activity); Schizosaccharomyces pombe [Sanchez 2003]
- GDP + H2O -> 5'-GMP + phosphate; Saccharomyces cerevisiae [Vowels 1998]
- GDP + H2O -> 5'-GMP + phosphate (PCPH and mt-PCPH proteins have intrinsic GDPase activity, are GDPases); Mus musculus, Homo sapiens, Mesocricetus auratus [Recio 2000]
- GDP + H2O -> 5'-GMP + phosphate (best substrate); Bos taurus, Saccharomyces cerevisiae, Schizosaccharomyces pombe [Raychaudhuri 1985, Berninsone 1995, Yanagisawa 1990, Abeijon 1989]
- GDP + H2O -> 5'-GMP + phosphate (highly specific for GDP); Saccharomyces cerevisiae [Yanagisawa 1990, Abeijon 1993]
- GDP + H2O -> 5'-GMP + phosphate (hydrolyzes free GDP, unable to hydrolyze GDP bound to eIF-2, eukaryotic initiation factor 2, and unable to catalyze the exchange of bound GDP with GTP even in the presence of relatively high molar excess of GTP and Met-tRNA); Bos taurus [Raychaudhuri 1985]
- GDP + H2O -> GMP + phosphate; Schizosaccharomyces pombe [Sanchez 2003]
- GDP + H2O -> GMP + phosphate (best substrate); Arabidopsis thaliana [Massalski 2015]
- GDP + H2O -> GMP + phosphate (preferred substrate); Candida albicans [Herrero 2002]
- GDP + H2O -> GMP + phosphate (preferred substrate in presence of Ca2+ or Mn2+); Kluyveromyces lactis [Lopez-Avalos 2001]
- IDP + H2O -> IMP + phosphate; Mus musculus, Homo sapiens, Mesocricetus auratus, Arabidopsis thaliana [Recio 2000, Massalski 2015]
- P1,P5-bis(5'-adenosyl)pentaphosphate + H2O -> AMP + adenosine 5'-tetraphosphate (product: reaction of EC 3.6.1.17); Homo sapiens [Wu 2014]
- UDP + H2O -> UMP + phosphate; Mus musculus, Homo sapiens, Mesocricetus auratus, Kluyveromyces lactis, Candida albicans, Schizosaccharomyces pombe, Arabidopsis thaliana [Recio 2000, Lopez-Avalos 2001, Herrero 2002, Sanchez 2003, Massalski 2015]
- UDP + H2O -> UMP + phosphate (about 10% as active with UDP compared to GDP); Saccharomyces cerevisiae, Schizosaccharomyces pombe [Yanagisawa 1990]
- UDP + H2O -> UMP + phosphate (about 21% as active with UDP compared to GDP); Saccharomyces cerevisiae [Abeijon 1989]
- UDP + H2O -> UMP + phosphate (in the presence of 10 mM Mn2+: 3fold activation of its activity toward UDP, but not GDP, compared to activation by 10 mM Ca2+); Saccharomyces cerevisiae, Schizosaccharomyces pombe [Yanagisawa 1990]
- UDP + H2O -> UMP + phosphate (much lower affinity than for GDP); Bos taurus [Raychaudhuri 1985]

Metals and ions:
- Ca2+; Saccharomyces cerevisiae [Abeijon 1993]
- Ca2+ (Ca2+ strongly activates the enzyme); Arabidopsis thaliana [Massalski 2015]
- Ca2+ (highly dependent on); Schizosaccharomyces pombe [Sanchez 2003]
- Ca2+ (required for maximal activity); Saccharomyces cerevisiae [Yanagisawa 1990, Abeijon 1989]
- Ca2+ (stimulates); Candida albicans [Herrero 2002]
- Ca2+ (stimulates both GDPase and UDPase activity); Kluyveromyces lactis [Lopez-Avalos 2001]
- divalent cations (required); Saccharomyces cerevisiae [Yanagisawa 1990, Abeijon 1989]
- Fe2+ (less than 10% activation); Saccharomyces cerevisiae [Yanagisawa 1990]
- Mg2+ (Mg2+ strongly activates the enzyme. 1 mM is used in assay conditions); Arabidopsis thaliana [Massalski 2015]
- Mg2+ (activation); Saccharomyces cerevisiae [Yanagisawa 1990, Abeijon 1989]
- Mg2+ (slight activation); Schizosaccharomyces pombe [Sanchez 2003]
- Mn2+ (Mn2+ strongly activates the enzyme); Arabidopsis thaliana [Massalski 2015]
- Mn2+ (activation, enzyme with Mn2+ is 60-95% as active as compared with Ca2+); Saccharomyces cerevisiae [Yanagisawa 1990]
- Mn2+ (highly dependent on, best at 20 mM); Schizosaccharomyces pombe [Sanchez 2003]
- Mn2+ (in the presence of 10 mM Mn2+: 3fold activation of its activity toward UDP, but not GDP, compared to activation by 10 mM Ca2+); Saccharomyces cerevisiae [Yanagisawa 1990]
- Mn2+ (stimulates both GDPase and UDPase activity, stimulates UDPase activity by 5fold compared to stimulation with Ca2+); Kluyveromyces lactis [Lopez-Avalos 2001]
- Mn2+ (stimulates, preferred metal ion); Candida albicans [Herrero 2002]
- Ni2+ (Ni2+ has no effect on the enzyme activity); Arabidopsis thaliana [Massalski 2015]
- Ni2+ (less than 10% activation); Saccharomyces cerevisiae [Yanagisawa 1990]
- Zn2+ (Zn2+ slightly activates the enzyme); Arabidopsis thaliana [Massalski 2015]
- Zn2+ (less than 10% activation); Saccharomyces cerevisiae [Yanagisawa 1990]

Activators (+):
- Calmodulin (5fold increase of activity at 0.001 mM); Arabidopsis thaliana [Massalski 2015]
- Triton X-100 (0.1% Triton X-100: 6-10fold activation); Saccharomyces cerevisiae [Abeijon 1989]

Inhibitors (-):
- not inhibited by NGXT191 and dithiothreitol; Arabidopsis thaliana [Massalski 2015]
- azide (42% inhibition at 10 mM); Arabidopsis thaliana [Massalski 2015]
- Cu2+; Arabidopsis thaliana [Massalski 2015]
- EDTA; Arabidopsis thaliana [Massalski 2015]
- fluoride (27% inhibition at 10 mM); Arabidopsis thaliana [Massalski 2015]
- GDP (hydrolysis of UDP); Bos taurus [Raychaudhuri 1985]
- inositol 1-[(phosphorylmethyl)phosphonic acid]-2,3,4,5,6-pentaphosphate (competitive); Homo sapiens [Wu 2014]
- inositol 1-[(phosphorylmethyl)phosphonic acid]-2,3,5,6-tetraphosphate (competitive); Homo sapiens [Wu 2014]
- inositol 4-butyl-1-[(phosphorylmethyl)phosphonic acid]-2,3,5,6-tetraphosphate (competitive); Homo sapiens [Wu 2014]
- UDP (hydrolysis of GDP); Bos taurus [Raychaudhuri 1985]
- vanadate (54% inhibition at 1 mM); Arabidopsis thaliana [Massalski 2015]

Ki:
- 0.000023 mM for inositol 4-butyl-1-[(phosphorylmethyl)phosphonic acid]-2,3,5,6-tetraphosphate (pH not specified in the publication, temperature not specified in the publication); Homo sapiens [Wu 2014]
- 0.00011 mM for inositol 1-[(phosphorylmethyl)phosphonic acid]-2,3,4,5,6-pentaphosphate (pH not specified in the publication, temperature not specified in the publication); Homo sapiens [Wu 2014]
- 0.00027 mM for inositol 1-[(phosphorylmethyl)phosphonic acid]-2,3,5,6-tetraphosphate (pH not specified in the publication, temperature not specified in the publication); Homo sapiens [Wu 2014]

KM:
- 0.0597 mM for GDP (at pH 6.5 and 37°C); Arabidopsis thaliana [Massalski 2015]
- 0.0744 mM for UDP (at pH 6.5 and 37°C); Arabidopsis thaliana [Massalski 2015]
- 0.1 mM for GDP; Saccharomyces cerevisiae [Yanagisawa 1990]
- 0.166 mM for IDP (at pH 6.5 and 37°C); Arabidopsis thaliana [Massalski 2015]

kcat:
- 3830 s-1 for GDP; Saccharomyces cerevisiae [Yanagisawa 1990]

Specific activity:
- enzyme activity of wild-type and mutant enzyme in presence of Ca2+ or Mn2+ with substrates GDP or UDP; Kluyveromyces lactis [Lopez-Avalos 2001]
- 0.33 µmol/min/mg (unpurified enzyme, at pH 6.5 and 37°C); Arabidopsis thaliana [Massalski 2015]
- 21.7 µmol/min/mg (after 70fold purification, at pH 6.5 and 37°C); Arabidopsis thaliana [Massalski 2015]
- 3080 µmol/min/mg; Saccharomyces cerevisiae [Yanagisawa 1990]
- 4000 µmol/min/mg; Bos taurus [Raychaudhuri 1985]

Expression:
- down-regulated (the enzyme activity significantly decreases at high concentrations of menadione, H2O2 and O2-); Pichia kudriavzevii, Candida albicans, Candida parapsilosis, [Candida] glabrata [Delgado-Carmona 2015]

Localisation:
- Golgi localization; Saccharomyces cerevisiae [Berninsone 1995, Vowels 1998, Abeijon 1989, Abeijon 1993]
- subcellular localization; Saccharomyces cerevisiae [Vowels 1998, Abeijon 1989]
- Golgi apparatus; Candida albicans, Arabidopsis thaliana [Herrero 2002, Massalski 2015]
- Golgi apparatus (Golgi localization); Saccharomyces cerevisiae [Berninsone 1995, Vowels 1998, Abeijon 1989]
- Golgi apparatus (distribution in multiple compartments); Saccharomyces cerevisiae [Berninsone 1995, Vowels 1998, Abeijon 1989, Abeijon 1993]
- Golgi lumen; Saccharomyces cerevisiae, Schizosaccharomyces pombe [Berninsone 1995, Yanagisawa 1990, Abeijon 1993]
- Golgi lumen (large catalytic lumenal domain); Saccharomyces cerevisiae [Vowels 1998, Abeijon 1989]
- Golgi membrane; Saccharomyces cerevisiae, Schizosaccharomyces pombe [Berninsone 1995, Yanagisawa 1990, Abeijon 1989]
- Golgi membrane (with the catalytic domain being lumenal); Kluyveromyces lactis [Lopez-Avalos 2001]
- Golgi vesicle (Golgi-like vesicles); Saccharomyces cerevisiae, Schizosaccharomyces pombe [Yanagisawa 1990, Abeijon 1989, Abeijon 1993]
- membrane; Saccharomyces cerevisiae, Schizosaccharomyces pombe [Yanagisawa 1990, Abeijon 1989, Sanchez 2003]
- membrane (type II integral membrane glycoprotein with a short amino-terminal cytoplasmic domain, which is not sufficient for Golgi localization, a single transmembrane domain , and a large catalytic lumenal domain, which is required for activity); Saccharomyces cerevisiae [Vowels 1998]
- membrane (type II membrane protein with a single hydrophobic stretch acting as an uncleaved signal sequence and anchor to the membrane preceded by a short hydrophilic, cytosolic tail); Saccharomyces cerevisiae [Abeijon 1993]
- membrane (type II transmembrane protein with a single hydrophobic domain, which acts as an uncleaved signal sequence and membrane anchor, and is preceded by a short hydrophilic cytosolic tail); Saccharomyces cerevisiae [Berninsone 1995]
- microsome; Bos taurus, Schizosaccharomyces pombe [Raychaudhuri 1985, Sanchez 2003]
- ribosome; Bos taurus [Raychaudhuri 1985]

Source tissue:
- embryo; Mesocricetus auratus [Recio 2000]
- fibroblast; Mesocricetus auratus [Recio 2000]
- kidney; Homo sapiens [Recio 2000]
- liver; Bos taurus [Raychaudhuri 1985]
- seedling; Arabidopsis thaliana [Massalski 2015]

Post-translational modification:
- glycoprotein; Saccharomyces cerevisiae [Yanagisawa 1990]
- glycoprotein (N-linked oligosaccharides); Saccharomyces cerevisiae [Vowels 1998]
- glycoprotein (high mannose glycoprotein); Saccharomyces cerevisiae [Abeijon 1993]
- glycoprotein (three potential N-glycosylation sites); Saccharomyces cerevisiae [Berninsone 1995, Vowels 1998, Abeijon 1993]
- proteolytic modification; Saccharomyces cerevisiae [Vowels 1998]
- proteolytic modification (probably proteolytic cleavage of the enzyme during purification); Saccharomyces cerevisiae [Abeijon 1993]

Variants:
- construction of s disruption mutant showing defects in N-glycosylation of other proteins; Schizosaccharomyces pombe [Sanchez 2003]
- disruption of gene gda1 leads to a mutant with 90% reduced GDP hydrolysis activity compared to the wild-type, the mutant also shows severely impaired O-mannosylation and reduced cell wall phosphate content and other phenotypes, but the formation of hyphae is uneffected, overview; Candida albicans [Herrero 2002]
- enzyme null mutants show 95% reduced activity in vitro and inhibition of glycosyltransferases utilizing uridine and guanosine nucleotide sugars due to accumulation of nucleoside diphosphates, the transport of both GDP-mannose and UDP-GlcNAc into the Golgi lumen is reduced in the null mutants, complementation of the disruption mutant by recombinant expression of the wild-type enzyme or the Saccharomyces cerevisiae enzyme; Kluyveromyces lactis [Lopez-Avalos 2001]

Subunits:
- guanosine diphosphatase functions in situ as a homodimer and does not require association with other membrane proteins for its function; Saccharomyces cerevisiae [Berninsone 1995]
- x * 52000, His6-tagged enzyme, calculated from amino acid sequence; Arabidopsis thaliana [Massalski 2015]
- x * 61000, His6-tagged enzyme, SDS-PAGE; Arabidopsis thaliana [Massalski 2015]
- dimer (2 * 55000, guanosine diphosphatase functions in situ as a homodimer and does not require association with other membrane proteins for its function, immunodetection, SDS-PAGE); Saccharomyces cerevisiae [Berninsone 1995]
- dimer (enzyme contains a unique sequence in the stem region predicted with high probability to adopt a coil-coil conformation that favors dimerization); Candida albicans [Herrero 2002]
- monomer (1 * 46000, calf, SDS-PAGE); Bos taurus [Raychaudhuri 1985]

Molecular weight:
- determination of structural and functional target sizes of GDPase activity in situ; Saccharomyces cerevisiae [Berninsone 1995]
- 120000 Da (functional target size, irradiation of membranes from wild-type and gda1 null mutants); Saccharomyces cerevisiae [Berninsone 1995]
- 46000 Da (calf, gel filtration and glycerol density gradient centrifugation); Bos taurus [Raychaudhuri 1985]
- 47000 Da (deglycosylated GDPase, result of proteolytic cleavage of the 55000 Da enzyme during purification, SDS-PAGE); Saccharomyces cerevisiae [Berninsone 1995, Yanagisawa 1990]
- 48000 Da (deglycosylated GDPase, result of proteolytic cleavage of the 57000 Da enzyme during purification, SDS-PAGE); Saccharomyces cerevisiae [Abeijon 1993]
- 55000 Da; Saccharomyces cerevisiae [Berninsone 1995]
- 55000 Da (after signal sequence cleavage, metabolic labeling and immunoprecipitation, SDS-PAGE); Saccharomyces cerevisiae [Vowels 1998]
- 56820 Da (calculated from amino acid sequence); Saccharomyces cerevisiae [Abeijon 1993]
- 57000 Da (before signal sequence cleavage, metabolic labeling and immunoprecipitation, SDS-PAGE); Saccharomyces cerevisiae [Vowels 1998]

pH optimum:
- 7.4-8.2 (broad pH optimum); Saccharomyces cerevisiae [Yanagisawa 1990]
- 7.5 (assay at); Bos taurus, Mus musculus, Homo sapiens, Mesocricetus auratus, Kluyveromyces lactis, Candida albicans [Raychaudhuri 1985, Recio 2000, Lopez-Avalos 2001, Herrero 2002]
- 7.6 (assay at); Saccharomyces cerevisiae [Berninsone 1995, Abeijon 1993]
- 8.5; Arabidopsis thaliana [Massalski 2015]

pH range:
- 5.5-9.5 (the enzyme shows the highest and same level of activity from pH 5.5 to 9.5. There is a significant drop in activity at pH 5.0 and the activity decreases further with increasing acidity. At pH 4.0 the activity is down to 3% of the highest activity observed); Arabidopsis thaliana [Massalski 2015]

Temperature optimum:
- 30 °C (assay at); Kluyveromyces lactis, Candida albicans [Lopez-Avalos 2001, Herrero 2002]
- 37 °C (assay at); Bos taurus, Mus musculus, Homo sapiens, Mesocricetus auratus [Raychaudhuri 1985, Recio 2000]

Stability:
- stable to several cycles of freezing and thawing; Saccharomyces cerevisiae [Berninsone 1995]
- very stable; Saccharomyces cerevisiae [Vowels 1998]

Storage:
- -80°C, separated into aliquots, stable for a long time; Saccharomyces cerevisiae [Berninsone 1995]

Cloning:
- DNA and amino acid sequence determination and analysis, functional complementation of a Saccharomyces GDPase null mutant; Candida albicans [Herrero 2002]
- DNA sequence determination and analysis, enzyme can complement and restore activity in Saccharomyces cerevisiae deletion mutant gda1, complementation of N-glycosylation defects; Kluyveromyces lactis [Lopez-Avalos 2001]
- expressed in HEK-293 cells; Arabidopsis thaliana [Massalski 2015]
- GDA1 gene; Saccharomyces cerevisiae [Vowels 1998, Abeijon 1993]
- normal and transforming PCPH proteins: PCPH, PCPH proto-oncogene and mt-PCPH, PCPH oncogene having guanosine diphosphatase activity; Mus musculus, Homo sapiens [Recio 2000]
- normal and transforming PCPH proteins: PCPH, PCPH proto-oncogene and mt-PCPH, PCPH oncogene having guanosine diphosphatase activity, expression in Escherichia coli BL21, DE3; Mesocricetus auratus [Recio 2000]
- overexpression in Schizosaccharomyces pombe, functional complementation of a Saccharomyces cerevisiae enzyme mutant defective in chitinase O-mannosylation; Schizosaccharomyces pombe [Sanchez 2003]
- overexpression of GDA1 gene; Saccharomyces cerevisiae [Abeijon 1993]

Purification:
- calf; Bos taurus [Raychaudhuri 1985]
- Ni-NTA resin column chromatography; Arabidopsis thaliana [Massalski 2015]
- normal and transforming PCPH proteins: PCPH, PCPH proto-oncogene and mt-PCPH, PCPH oncogene having guanosine diphosphatase activity, recombinant proteins from Escherichia coli BL21, DE3. Purified bacterial recombinant PCPH and mt-PCPH proteins have GDPase activity; Mesocricetus auratus [Recio 2000]
- partial; Schizosaccharomyces pombe, Saccharomyces cerevisiae [Yanagisawa 1990, Abeijon 1989]

Names used:
- APY1; Arabidopsis thaliana [Massalski 2015]
- DIPP1; Homo sapiens [Wu 2014]
- E-NTPDase; Arabidopsis thaliana [Massalski 2015]
- ecto-nucleoside triphosphate diphosphohydrolase; Arabidopsis thaliana [Massalski 2015]
- Gdap1; Candida albicans [Herrero 2002]
- Gdp1p; Schizosaccharomyces pombe [Sanchez 2003]
- GDPase; Kluyveromyces lactis, Candida albicans, Schizosaccharomyces pombe, Pichia kudriavzevii, Candida parapsilosis, [Candida] glabrata, Arabidopsis thaliana [Lopez-Avalos 2001, Herrero 2002, Sanchez 2003, Delgado-Carmona 2015, Massalski 2015]
- guanosine diphosphatase; Schizosaccharomyces pombe [Sanchez 2003]
- KlGdap1; Kluyveromyces lactis [Lopez-Avalos 2001]

References:
[Raychaudhuri 1985] Raychaudhuri, P.; Ghosh, S.; Maitra, U. Purification and characterization of a guanosine diphosphatase activity from calf liver microsomal salt wash proteins (1985), J. Biol. Chem., 260, 8306-8311.
[Berninsone 1995] Berninsone, P.; Lin, Z.Y.; Kempner, E.; Hirschberg, C.B. Regulation of yeast Golgi glycosylation. Guanosine diphosphatase functions as a homodimer in the membrane (1995), J. Biol. Chem., 270, 14564-14567.
[Vowels 1998] Vowels, J.J.; Payne, G.S. A role for the lumenal domain in Golgi localization of the Saccharomyces cerevisiae guanosine diphosphatase (1998), Mol. Biol. Cell, 9, 1351-1365.
[Recio 2000] Recio, J.A.; Paez, J.G.; Maskeri, B.; Loveland, M.; Velasco, J.A.; Notario, V. Both normal and transforming PCPH proteins have guanosine diphosphatase activity but only the oncoprotein cooperates with ras in activating extracellular signal-regulated kinase ERK1 (2000), Cancer Res., 60, 1720-1728.
[Yanagisawa 1990] Yanagisawa, K.; Resnick, D.; Abeijon, C.; Robbins, P.W.; Hirschberg, C.B. A guanosine diphosphatase enriched in Golgi vesicles of Saccharomyces cerevisiae. Purification and characterization (1990), J. Biol. Chem., 265, 19351-19355.
[Abeijon 1989] Abeijon, C.; Orlean, P.; Robbins, P.W.; Hirschberg, C.B. Topography of glycosylation in yeast: characterization of GDPmannose transport and lumenal guanosine diphosphatase activities in Golgi-like vesicles (1989), Proc. Natl. Acad. Sci. USA, 86, 6935-6939.
[Abeijon 1993] Abeijon, C.; Yanagisawa, K.; Mandon, E.C.; Häusler, A.; Moremen, K.; Hirschberg, C.B.; Robbins, P.W. Guanosine diphosphatase is required for protein and sphingolipid glycosylation in the Golgi lumen of Saccharomyces cerevisiae (1993), J. Cell Biol., 122, 307-323.
[Lopez-Avalos 2001] Lopez-Avalos, M.D.; Uccelletti, D.; Abeijon, C.; Hirschberg, C.B. The UDPase activity of the Kluyveromyces lactis Golgi GDPase has a role in uridine nucleotide sugar transport into Golgi vesicles (2001), Glycobiology, 11, 413-422.
[Herrero 2002] Herrero, A.B.; Uccelletti, D.; Hirschberg, C.B.; Dominguez, A.; Abeijon, C. The Golgi GDPase of the fungal pathogen Candida albicans affects morphogenesis, glycosylation, and cell wall properties (2002), Eukaryot. Cell, 1, 420-431.
[Sanchez 2003] Sanchez, R.; Franco, A.; Gacto, M.; Notario, V.; Cansado, J. Characterization of gdp1+ as encoding a GDPase in the fission yeast Schizosaccharomyces pombe (2003), FEMS Microbiol. Lett., 228, 33-38.
[Wu 2014] Wu, M.; Chong, L.S.; Capolicchio, S.; Jessen, H.J.; Resnick, A.C.; Fiedler, D. Elucidating diphosphoinositol polyphosphate function with nonhydrolyzable analogues (2014), Angew. Chem. Int. Ed. Engl., 53, 7192-7197.
[Delgado-Carmona 2015] Delgado-Carmona, J.D.; Ramirez-Quijas, M.D.; Vega-Gonzalez, A.; Lopez-Romero, E.; Cuellar-Cruz, M. Changes in GDPase/UDPase enzymatic activity in response to oxidative stress in four Candida species (2015), Folia Microbiol. (Praha), 60, 343-350 .
[Massalski 2015] Massalski, C.; Bloch, J.; Zebisch, M.; Steinebrunner, I. The biochemical properties of the Arabidopsis ecto-nucleoside triphosphate diphosphohydrolase AtAPY1 contradict a direct role in purinergic signaling (2015), PLoS ONE, 10, e0115832 .